superpathway of C28 brassinosteroid biosynthesis (MetaCyc pathway; reactions matched in BKMS-react)

1. teasterone + reduced [NADPH-hemoprotein reductase] + dioxygen = 7-oxateasterone + oxidized [NADPH-hemoprotein reductase] + H2O
   enzyme: brassinolide synthase (EC 1.14.14.180) [Arabidopsis thaliana CYP85A2]
   note: natural substrates, generic, protein
   ids: MetaCyc RXN-11537
2. typhasterol + reduced [NADPH-hemoprotein reductase] + dioxygen = 7-oxatyphasterol + oxidized [NADPH-hemoprotein reductase] + H2O
   enzyme: brassinolide synthase (EC 1.14.14.180) [Arabidopsis thaliana CYP85A2]
   note: natural substrates, generic, protein
   ids: MetaCyc RXN-11538
3. 7-Oxateasterone <=> 7-Oxatyphasterol
   enzyme: no enzyme assigned
   note: unclear reaction; The reversible conversion between 7-oxateasterone and 7-oxatyphasterol was detected in Arabidopsis using the det2 mutant, where the endogenous levels of brassinosteroids were low. The det2 seedlings were fed with one substrate and the increase of the other substrate was detected by GC-MS.; natural substrates
   ids: KEGG R08842; MetaCyc RXN-11539
Gene names in square brackets are Swiss-Prot proteins with that EC number.